EC 1.1.1.431: D-xylose reductase (NADPH) (BRENDA) (part 2 of 5)
Reaction: xylitol + NAD(P)+ = D-xylose + NAD(P)H + H+

Metals and ions:
- Li+ (Ca2+, Li+, Mg2+, Mn2+ and NH4+ at 10 mM decrease activity by 10-50%); Scheffersomyces shehatae [Wang 2007]
- Mg2+ (Ca2+, Li+, Mg2+, Mn2+ and NH4+ at 10 mM decrease activity by 10-50%); Scheffersomyces shehatae [Wang 2007]
- Mn2+ (Ca2+, Li+, Mg2+, Mn2+ and NH4+ at 10 mM decrease activity by 10-50%); Scheffersomyces shehatae [Wang 2007]
- NH4+ (Ca2+, Li+, Mg2+, Mn2+ and NH4+ at 10 mM decrease activity by 10-50%); Scheffersomyces shehatae [Wang 2007]

Activators (+):
- bovine serum albumin (1 mg/ml. the specific activity is increased by 20-30%); Scheffersomyces shehatae [Wang 2007]
- EDTA (1 mM, 30% activation); Scheffersomyces shehatae [Wang 2007]
- Triton X-100 (0.1%, the specific activity is increased by 2030%); Scheffersomyces shehatae [Wang 2007]
- Tween 20 (0.1%, the specific activity is increased by 20-30%); Scheffersomyces shehatae [Wang 2007]
- Tween 80 (0.1%, the specific activity is increased by 20-30%); Scheffersomyces shehatae [Wang 2007]

Inhibitors (-):
- wild-type and engineered enzymes are resistant to the addition of EDTA and are not much impaired by non-ionic detergents like Tweens or Triton X-100, but they are sensitive to SDS, PMSF and 2-mercaptoethanol; Saccharomyces cerevisiae [Hossain 2019]
- 2-mercaptoethanol; Saccharomyces cerevisiae [Hossain 2019]
- 5-hydroxymethylfurfural; Candida tropicalis [Rafiqul 2015b]
- 5-hydroxymethylfurfural (mixed inhibition type); Debaryomyces nepalensis [Paidimuddala 2017]
- acetate (mixed inhibition type); Debaryomyces nepalensis [Paidimuddala 2017]
- acetic acid; Candida tropicalis [Rafiqul 2015b]
- acetic acid (mixed inhibition); Thermomyces lanuginosus [Zhang 2019]
- benzoic acid; Thermomyces lanuginosus [Zhang 2019]
- Ca2+ (slight inhibition at 2 mM); Thermomyces lanuginosus [Zhang 2019]
- Cinnamic acid; Thermomyces lanuginosus [Zhang 2019]
- coumaric acid; Thermomyces lanuginosus [Zhang 2019]
- Cu2+ (strong inhibition at 2 mM); Thermomyces lanuginosus [Zhang 2019]
- DL-DTT (inhibits DnXR via mixed inhibition mechanism, a covalent adduct is formed between the nicotinamide ring and enzyme-bound DTT (NADP-DTT). In the DnXR complex, DTT is bound in the substrate-binding pocket in an orientation expected for a four-carbon open chain sugar alcohol, reminiscent of a product-bound form. The tertiary structure has an eight stranded barrel (beta1-beta8) is flanked by eight helices (alpha1-alpha8). A beta-hairpin caps the N-terminal end of the barrel while the C-terminal end contains the conserved active site groove. The extended C-terminal region containing two helices reaches over the active site with the terminal loop that is stabilized by interactions with residues from loop 4. Sequence comparisons); Debaryomyces nepalensis [Paidimuddala 2018]
- DTT (1 mM, 35% inhibition); Scheffersomyces shehatae [Wang 2007]
- DTT (slight inhibition at 2 mM); Thermomyces lanuginosus [Zhang 2019]
- EDTA (slight inhibition at 2 mM); Thermomyces lanuginosus [Zhang 2019]
- Fe2+ (moderate inhibition at 2 mM); Thermomyces lanuginosus [Zhang 2019]
- ferulic acid (mixed inhibition); Thermomyces lanuginosus [Zhang 2019]
- furfural; Candida tropicalis [Rafiqul 2015b]
- furfural (mixed inhibition type); Debaryomyces nepalensis [Paidimuddala 2017]
- gallic acid; Thermomyces lanuginosus [Zhang 2019]
- gallic acid (mixed inhibition type); Debaryomyces nepalensis [Paidimuddala 2017]
- meso-erythritol (inhibits DnXR via mixed inhibition mechanism); Debaryomyces nepalensis [Paidimuddala 2018]
- Mg2+ (slight inhibition at 2 mM); Thermomyces lanuginosus [Zhang 2019]
- Mn2+ (slight inhibition at 2 mM); Thermomyces lanuginosus [Zhang 2019]
- N-bromosuccinimide (NADPH protects); Neurospora crassa [Rawat 1996]
- NADH; Yamadazyma tenuis [Kratzer 2006]
- NADP+ (competitive inhibitor against NADPH; for monospecific xylose reductase (msXR) and dual specific xylose reductase (dsXR) NADP+ behaves as a competitive inhibitor against NADPH. Competitive inhibition of is observed both at unsaturating and saturating concentrations of xylose); [Candida] intermedia [Nidetzky 2003]
- NADPH (competitive inhibitor against NADP+; for monospecific xylose reductase (msXR) and dual specific xylose reductase (dsXR) NADPH behaves as a competitive inhibitor against NADP+. Competitive inhibition of is observed both at unsaturating and saturating concentrations of xylitol); [Candida] intermedia [Nidetzky 2003]
- phenol (competitive inhibition); Debaryomyces nepalensis [Paidimuddala 2017]
- PMSF; Saccharomyces cerevisiae [Hossain 2019]
- SDS; Saccharomyces cerevisiae [Hossain 2019]
- Tannic acid; Candida tropicalis [Rafiqul 2015b]
- Triton X-100 (slight inhibition); Saccharomyces cerevisiae [Hossain 2019]
- Tween 20 (slight to moderate inhibition); Saccharomyces cerevisiae [Hossain 2019]
- Tween 80 (slight to moderate inhibition); Saccharomyces cerevisiae [Hossain 2019]
- Vanillin (mixed inhibition); Thermomyces lanuginosus [Zhang 2019]
- Vanillin (mixed inhibition type); Debaryomyces nepalensis [Paidimuddala 2017]
- Zn2+ (moderate inhibition at 2 mM); Thermomyces lanuginosus [Zhang 2019]

Ki:
- inhibition kinetics; Thermomyces lanuginosus [Zhang 2019]
- 0.0019 mM for NADH (pH 7.0, 25°C); Yamadazyma tenuis [Kratzer 2006]
- 0.015 mM for ferulic acid (recombinant enzyme, pH 6.5, 50°C); Thermomyces lanuginosus [Zhang 2019]
- 0.02 mM for NADH (pH 7.0, 25°C, mutant enzyme D50A); Yamadazyma tenuis [Kratzer 2006]
- 0.02 mM for NADPH (pH 7, 25°C); [Candida] intermedia [Nidetzky 2003]
- 0.02 mM for NADPH (pH 7.0, 25°C, monospecific xylose reductase (msXR)); [Candida] intermedia [Nidetzky 2003]
- 0.025 mM for NADP+ (pH 7, 25°C); [Candida] intermedia [Nidetzky 2003]
- 0.025 mM for NADP+ (pH 7.0, 25°C, monospecific xylose reductase (msXR)); [Candida] intermedia [Nidetzky 2003]
- 0.042 mM for Vanillin (recombinant enzyme, pH 6.5, 50°C); Thermomyces lanuginosus [Zhang 2019]
- 0.1 mM for Vanillin (pH 7.0, 45°C); Debaryomyces nepalensis [Paidimuddala 2017]
- 1.8 mM for DL-DTT (recombinant His-tagged enzyme, pH 7.0, 45°C); Debaryomyces nepalensis [Paidimuddala 2018]
- 100 mM for acetate (pH 7.0, 45°C); Debaryomyces nepalensis [Paidimuddala 2017]
- 11 mM for phenol (pH 7.0, 45°C); Debaryomyces nepalensis [Paidimuddala 2017]
- 1577 mM for meso-erythritol (recombinant His-tagged enzyme, pH 7.0, 45°C); Debaryomyces nepalensis [Paidimuddala 2018]
- 3.75 mM for acetic acid (recombinant enzyme, pH 6.5, 50°C); Thermomyces lanuginosus [Zhang 2019]
- 32 mM for gallic acid (pH 7.0, 45°C); Debaryomyces nepalensis [Paidimuddala 2017]
- 45 mM for 5-hydroxymethylfurfural (pH 7.0, 45°C); Debaryomyces nepalensis [Paidimuddala 2017]
- 54 mM for furfural (pH 7.0, 45°C); Debaryomyces nepalensis [Paidimuddala 2017]

IC50:
- 0.055 mM for ferulic acid (recombinant enzyme, pH 6.5, 50°C); Thermomyces lanuginosus [Zhang 2019]
- 0.149 mM for Vanillin (recombinant enzyme, pH 6.5, 50°C); Thermomyces lanuginosus [Zhang 2019]
- 12.27 mM for gallic acid (recombinant enzyme, pH 6.5, 50°C); Thermomyces lanuginosus [Zhang 2019]
- 3.61 mM for coumaric acid (recombinant enzyme, pH 6.5, 50°C); Thermomyces lanuginosus [Zhang 2019]
- 8.15 mM for Cinnamic acid (recombinant enzyme, pH 6.5, 50°C); Thermomyces lanuginosus [Zhang 2019]
- 8.79 mM for benzoic acid (recombinant enzyme, pH 6.5, 50°C); Thermomyces lanuginosus [Zhang 2019]
- for 5-hydroxymethylfurfural (IC50 value 0.4 g/l, pH 7.0, 25°C); Candida tropicalis [Rafiqul 2015b]
- for acetic acid (IC50 value 11 g/l, pH 7.0, 25°C); Candida tropicalis [Rafiqul 2015b]
- for furfural (IC50 value 2.3 g/l, pH 7.0, 25°C); Candida tropicalis [Rafiqul 2015b]
- for Tannic acid (IC50 value 6.4 g/l, pH 7.0, 25°C); Candida tropicalis [Rafiqul 2015b]

KM:
- KM-value determined with cell extract; [Candida] mogii [Mayerhoff 2006]
- Michaelis-Menten and Lineweaver-Burk plots by linear and nonlinear regression fitting; Debaryomyces nepalensis [Paidimuddala 2018]
- Michaelis-Menten kinetics; Zymomonas mobilis subsp. mobilis, Thermomyces lanuginosus, [Candida] boidinii [Agrawal 2011, Zhang 2019, Fan 2020]
- comparison of kinetic constants of NADPH dependent D-xylose reductases and other pentose reductases from different fungal species, overview; Aspergillus niger [Terebieniec 2021]
- thermodynamics, recombinant enzyme; Debaryomyces nepalensis [Malla 2020]
- 0.006 mM for D-glucose (pH 7.0, 25°C, NADPH-dependent monospecific xylose reductase, cofactor: NADPH); [Candida] intermedia [Nidetzky 2003]
- 0.0073 mM for NADPH (pH 7.0, 25°C); Candida tropicalis [Rafiqul 2015a]
- 0.008 mM for NADPH (30°C, cosubstrate: D-xylose or L-arabinose); Aspergillus niger [de Groot 2005]
- 0.009 mM for NADPH (pH 7.0, D-xylose reductase 3); Candida tropicalis [Yokoyama 1995]
- 0.00928 mM for NADPH (without NaCl, pH 8.0, 30°C); Scheffersomyces stipitis [Son 2018]
- 0.0094 mM for NADPH (pH 7.0, 30°C); Rhizomucor pusillus [Komeda 2015]
- 0.0095 mM for NADPH (pH 7.2, 25°C); Meyerozyma guilliermondii [Sene 2001]
- 0.01 mM for D-fucose (pH 7.0, 25°C, NADPH-dependent monospecific xylose reductase, cofactor: NADPH); [Candida] intermedia [Nidetzky 2003]
- 0.014 mM for NADPH (pH 7.0, D-xylose reductase 1); Candida tropicalis [Yokoyama 1995]
- 0.016 mM for D-xylose (pH 7.0, 25°C, NADPH-dependent monospecific xylose reductase, cofactor: NADPH); [Candida] intermedia [Nidetzky 2003]
- 0.016 mM for NADP+ (pH 7, 25°C); [Candida] intermedia [Nidetzky 2003]
- 0.018 mM for NADPH (pH 7.0, D-xylose reductase 2); Candida tropicalis [Yokoyama 1995]
- 0.0187 mM for NADH (without NaCl, pH 8.0, 30°C); Scheffersomyces stipitis [Son 2018]
- 0.02 mM for L-arabinose (pH 7.0, 25°C, NADPH-dependent monospecific xylose reductase, cofactor: NADPH); [Candida] intermedia [Nidetzky 2003]
- 0.02 mM for NADPH (pH 6.5, 35°C); Scheffersomyces shehatae [Wang 2007]
- 0.0277 mM for NADPH (with 150 mM NaCl, pH 8.0, 30°C); Scheffersomyces stipitis [Son 2018]
- 0.028 mM for NADPH (pH 7, 25°C); [Candida] intermedia [Nidetzky 2003]
- 0.033 mM for D-erythrose (pH 7.0, 25°C, NADPH-dependent monospecific xylose reductase, cofactor: NADPH); [Candida] intermedia [Nidetzky 2003]
- 0.038 mM for 2-deoxy-D-ribose (pH 7.0, 25°C, NADPH-dependent monospecific xylose reductase, cofactor: NADPH); [Candida] intermedia [Nidetzky 2003]
- 0.058 mM for 2-deoxy-D-glucose (pH 7.0, 25°C, NADPH-dependent monospecific xylose reductase, cofactor: NADPH); [Candida] intermedia [Nidetzky 2003]
- 0.061 mM for D-galactose (pH 7.0, 25°C, NADPH-dependent monospecific xylose reductase, cofactor: NADPH); [Candida] intermedia [Nidetzky 2003]
- 0.061 mM for NADPH (pH 7, 25°C); [Candida] intermedia [Mayr 2000]
- 0.064 mM for D-xylose (pH 7.2, 25°C); Meyerozyma guilliermondii [Sene 2001]
- 0.091 mM for D-ribose (pH 7.0, 25°C, NADPH-dependent monospecific xylose reductase, cofactor: NADPH); [Candida] intermedia [Nidetzky 2003]
- 0.117 mM for L-Lyxose (pH 7.0, 25°C, NADPH-dependent monospecific xylose reductase, cofactor: NADPH); [Candida] intermedia [Nidetzky 2003]
- 0.136 mM for NADH (with 150 mM NaCl, pH 8.0, 30°C); Scheffersomyces stipitis [Son 2018]
- 0.15 mM for NADH (pH 6.5, 35°C); Scheffersomyces shehatae [Wang 2007]
- 0.221 mM for 2-deoxy-D-galactose (pH 7.0, 25°C, NADPH-dependent monospecific xylose reductase, cofactor: NADPH); [Candida] intermedia [Nidetzky 2003]
- 0.32 mM for cyclohexanecarboxaldehyde (pH 7, 25°C); [Candida] intermedia [Nidetzky 1999]
- 0.35 mM for NADH (pH 7.0, 30°C); Rhizomucor pusillus [Komeda 2015]
- 0.4 mM for 5,6-dideoxy-5-fluoro-D-glucofuranose (pH 7, 25°C); Saitozyma flava [Nidetzky 1999]
- 0.6 mM for 6-azido-5,6-dideoxy-5-fluoro-D-glucofuranose (pH 7, 25°C); Saitozyma flava [Nidetzky 1999]
- 0.6 mM for oenanthaldehyde (pH 7, 25°C); Saitozyma flava [Nidetzky 1999]
- 0.7 mM for 5-deoxy-D-xylofuranose (pH 7, 25°C); Saitozyma flava [Nidetzky 1999]
- 0.9 mM for 5,6-dideoxy-D-xylo-hexofuranose (pH 7, 25°C); Saitozyma flava [Nidetzky 1999]
- 1 mM for 5,6-dideoxy-6-fluoro-D-xylo-hexofuranose (pH 7, 25°C); Saitozyma flava [Nidetzky 1999]
- 1 mM for 5-deoxy-D-xylofuranose (pH 7, 25°C); [Candida] intermedia [Nidetzky 1999]
- 1 mM for 5-fluoro-5-deoxy-D-xylofuranose (pH 7, 25°C); Saitozyma flava [Nidetzky 1999]
- 1.14 mM for DL-glyceraldehyde (pH 7.0, 25°C, NADPH-dependent monospecific xylose reductase, cofactor: NADPH); [Candida] intermedia [Nidetzky 2003]
- 1.3 mM for 6-azido-5,6-dideoxy-5-fluoro-D-glucofuranose (pH 7, 25°C); [Candida] intermedia [Nidetzky 1999]
- 1.5 mM for 5,6-dideoxy-5,6-difluoro-D-glucofuranose (pH 7, 25°C); [Candida] intermedia [Nidetzky 1999]
- 1.6 mM for 5-fluoro-5-deoxy-D-xylofuranose (pH 7, 25°C); [Candida] intermedia [Nidetzky 1999]
- 1.8 mM for benzaldehyde (pH 7.2, temperature not specified in the publication); Zymomonas mobilis subsp. mobilis [Agrawal 2011]
- 10.4 mM for 5,6-dideoxy-6-fluoro-D-xylo-hexofuranose (pH 7, 25°C); [Candida] intermedia [Nidetzky 1999]
- 14.8 mM for D-xylose (pH 7.0, 22°C, wild-type enzyme); Saccharomyces cerevisiae [Jeong 2001]
- 15.36 mM for D-xylose (recombinant enzyme, pH 6.5, 50°C); Thermomyces lanuginosus [Zhang 2019]
- 160 mM for D-xylose (pH 6.5, 35°C); Scheffersomyces shehatae [Wang 2007]
- 177 mM for D-glucose (pH 7.0, 30°C); Rhizomucor pusillus [Komeda 2015]
- 2-3 mM for Butanal (pH 7.0, 25°C, NADPH-dependent monospecific xylose reductase, cofactor: NADPH); [Candida] intermedia [Nidetzky 2003]
- 2.2 mM for 5,6-dideoxy-D-xylo-hexofuranose (pH 7, 25°C); [Candida] intermedia [Nidetzky 1999]
- 2.3 mM for NADPH (pH 7.0, 25°C, mutant enzyme D50A); Yamadazyma tenuis [Kratzer 2006]
- 2.5 mM for oenanthaldehyde (pH 7, 25°C); [Candida] intermedia [Nidetzky 1999]
- 258 mM for D-xylose (pH 7.2, temperature not specified in the publication); Zymomonas mobilis subsp. mobilis [Agrawal 2011]
- 27 mM for D-xylose (pH 7, 25°C); Saitozyma flava [Nidetzky 1999]
- 28.1 mM for D-xylose (pH 7.0, 30°C); Rhizomucor pusillus [Komeda 2015]
- 3 mM for 5,6-dideoxy-5-fluoro-D-glucofuranose (pH 7, 25°C); [Candida] intermedia [Nidetzky 1999]
- 3.2 mM for NADPH (pH 7.0, 25°C, wild-type enzyme); Yamadazyma tenuis [Kratzer 2006]
- 3.3 mM for D-xylose (recombinant enzyme, pH 7.0, 25°C); Aspergillus niger [Terebieniec 2021]
- 3.9 mM for pentanal (pH 7.0, 25°C, NADPH-dependent monospecific xylose reductase, cofactor: NADPH); [Candida] intermedia [Nidetzky 2003]
- 30 mM for D-xylose (pH 7.0, D-xylose reductase 2); Candida tropicalis [Yokoyama 1995]
- 303 mM for D-galactose (pH 7, 25°C); [Candida] intermedia [Nidetzky 1999]
- 32.37 mM for D-xylose (with NADPH, without NaCl, pH 8.0, 30°C); Scheffersomyces stipitis [Son 2018]
- 334 mM for xylitol (pH 7.0, 25°C, wild-type enzyme); Yamadazyma tenuis [Kratzer 2006]
- 34 mM for D-xylose (pH 7.0, D-xylose reductase 3); Candida tropicalis [Yokoyama 1995]
- 36.3 mM for D-ribose (pH 7.0, 30°C); Rhizomucor pusillus [Komeda 2015]
- 37 mM for D-xylose (pH 7.0, D-xylose reductase 1); Candida tropicalis [Yokoyama 1995]
- 38 mM for NADH (pH 7.0, 25°C, wild-type enzyme); Yamadazyma tenuis [Kratzer 2006]
- 39 mM for D-xylose (30°C); Aspergillus niger [de Groot 2005]
- 39.4 mM for D-xylose (with NADPH, with 150 mM NaCl, pH 8.0, 30°C); Scheffersomyces stipitis [Son 2018]
- 39.61 mM for D-xylose (with NADH, without NaCl, pH 8.0, 30°C); Scheffersomyces stipitis [Son 2018]
- 4 mM for 5-azido-5-deoxy-D-xylofuranose (pH 7, 25°C); Saitozyma flava [Nidetzky 1999]
- 4.2 mM for furfural (pH 7.2, temperature not specified in the publication); Zymomonas mobilis subsp. mobilis [Agrawal 2011]
- 4.4 mM for 5,6-dideoxy-5,6-difluoro-D-glucofuranose (pH 7, 25°C); Saitozyma flava [Nidetzky 1999]
- 40 mM for NADH (pH 7.0, 25°C, mutant enzyme D50A); Yamadazyma tenuis [Kratzer 2006]
- 41.7 mM for L-arabinose (pH 7.0, 30°C); Rhizomucor pusillus [Komeda 2015]
- 480 mM for xylitol (pH 7, 25°C); [Candida] intermedia [Nidetzky 2003]
- 5.5 mM for D-erythrose (recombinant His-tagged enzyme, pH 7.0, 45°C); Debaryomyces nepalensis [Paidimuddala 2018]
- 51 mM for D-galactose (pH 7, 25°C); Saitozyma flava [Nidetzky 1999]
- 537 mM for xylitol (pH 7.0, 25°C, mutant enzyme D50A); Yamadazyma tenuis [Kratzer 2006]
- 59.72 mM for D-xylose (with NADH, with 150 mM NaCl, pH 8.0, 30°C); Scheffersomyces stipitis [Son 2018]
- 7.6 mM for NADPH (pH 7.0, 22°C, wild-type enzyme); Saccharomyces cerevisiae [Jeong 2001]
- 72.2 mM for D-galactose (pH 7.0, 30°C); Rhizomucor pusillus [Komeda 2015]
- 77 mM for D-xylose (pH 7, 25°C); [Candida] intermedia [Nidetzky 2003]
- 78 mM for propionaldehyde (pH 7.0, 25°C, NADPH-dependent monospecific xylose reductase, cofactor: NADPH); [Candida] intermedia [Nidetzky 2003]
- 81.8 mM for D-xylose (pH 7.0, 25°C); Candida tropicalis [Rafiqul 2015a]
- 82 mM for D-xylose (pH 7, 25°C); [Candida] intermedia [Nidetzky 1999, Mayr 2000]
- 9.8 mM for cyclohexanecarboxaldehyde (pH 7, 25°C); Saitozyma flava [Nidetzky 1999]
- 9.9 mM for L-arabinose (recombinant enzyme, pH 7.0, 25°C); Aspergillus niger [Terebieniec 2021]
- 93 mM for L-arabinose (30°C); Aspergillus niger [de Groot 2005]

kcat:
- 0.06 s-1 for NADPH (pH 5.0, 30°C, recombinant wild-type enzyme); Saccharomyces cerevisiae [Hossain 2019]
- 0.14 s-1 for NADPH (pH 5.0, 30°C, recombinant engineered XR-GPI enzyme); Saccharomyces cerevisiae [Hossain 2019]
- 0.17 s-1 for NADPH (pH 5.0, 30°C, recombinant engineered Pir-XR enzyme); Saccharomyces cerevisiae [Hossain 2019]
- 0.6 s-1 for xylitol (pH 7, 25°C); [Candida] intermedia [Nidetzky 2003]
- 1.4 s-1 for 2-deoxy-D-ribose (pH 7.0, 25°C, NADPH-dependent monospecific xylose reductase, cofactor: NADPH); [Candida] intermedia [Nidetzky 2003]
- 1000 s-1 for L-arabinose (pH 5.0, 30°C, recombinant engineered Pir-XR enzyme); Saccharomyces cerevisiae [Hossain 2019]
- 1030 s-1 for L-arabinose (pH 5.0, 30°C, recombinant wild-type enzyme); Saccharomyces cerevisiae [Hossain 2019]
- 11.2 s-1 for 5-azido-5-deoxy-D-xylofuranose (pH 7, 25°C); Saitozyma flava [Nidetzky 1999]
- 12.2 s-1 for D-ribose (pH 7.0, 25°C, NADPH-dependent monospecific xylose reductase, cofactor: NADPH); [Candida] intermedia [Nidetzky 2003]
- 12.5 s-1 for 5-deoxy-D-xylofuranose (pH 7, 25°C); Saitozyma flava [Nidetzky 1999]
- 13.1 s-1 for cyclohexanecarboxaldehyde (pH 7, 25°C); [Candida] intermedia [Nidetzky 1999]
- 13.1 s-1 for D-xylose (pH 7.0, 22°C, wild-type enzyme); Saccharomyces cerevisiae [Jeong 2001]
- 14 s-1 for 5,6-dideoxy-5-fluoro-D-glucofuranose (pH 7, 25°C); Saitozyma flava [Nidetzky 1999]
- 14 s-1 for 5,6-dideoxy-6-fluoro-D-xylo-hexofuranose (pH 7, 25°C); Saitozyma flava [Nidetzky 1999]
- 14 s-1 for 6-azido-5,6-dideoxy-5-fluoro-D-glucofuranose (pH 7, 25°C); Saitozyma flava [Nidetzky 1999]
- 14.6 s-1 for D-xylose (pH 7, 25°C); [Candida] intermedia [Nidetzky 1999, Mayr 2000]
- 14.6 s-1 for NADPH (pH 7, 25°C); [Candida] intermedia [Mayr 2000]
- 15 s-1 for 5,6-dideoxy-D-xylo-hexofuranose (pH 7, 25°C); Saitozyma flava [Nidetzky 1999]
- 15.2 s-1 for D-galactose (pH 7.0, 25°C, NADPH-dependent monospecific xylose reductase, cofactor: NADPH); [Candida] intermedia [Nidetzky 2003]
- 15.6 s-1 for 5-fluoro-5-deoxy-D-xylofuranose (pH 7, 25°C); Saitozyma flava [Nidetzky 1999]
- 15.61 s-1 for L-arabinose (recombinant enzyme, pH 7.0, 25°C); Aspergillus niger [Terebieniec 2021]
- 157 s-1 for D-xylose (pH 5.0, 30°C, recombinant wild-type enzyme); Saccharomyces cerevisiae [Hossain 2019]
- 165 s-1 for D-erythrose (recombinant His-tagged enzyme, pH 7.0, 45°C); Debaryomyces nepalensis [Paidimuddala 2018]
- 18.1 s-1 for 5-deoxy-D-xylofuranose (pH 7, 25°C); [Candida] intermedia [Nidetzky 1999]
- 18.4 s-1 for L-Lyxose (pH 7.0, 25°C, NADPH-dependent monospecific xylose reductase, cofactor: NADPH); [Candida] intermedia [Nidetzky 2003]
- 19 s-1 for 5,6-dideoxy-5,6-difluoro-D-glucofuranose (pH 7, 25°C); Saitozyma flava [Nidetzky 1999]
- 19 s-1 for 6-azido-5,6-dideoxy-5-fluoro-D-glucofuranose (pH 7, 25°C); [Candida] intermedia [Nidetzky 1999]
- 1920 s-1 for D-glucose (pH 5.0, 30°C, recombinant engineered Pir-XR enzyme); Saccharomyces cerevisiae [Hossain 2019]
- 194.3 s-1 for D-xylose (recombinant enzyme, pH 6.5, 50°C); Thermomyces lanuginosus [Zhang 2019]
- 2-8 s-1 for D-xylose (pH 7, 25°C); [Candida] intermedia [Nidetzky 2003]
- 2.39 s-1 for NADH (with 150 mM NaCl, pH 8.0, 30°C); Scheffersomyces stipitis [Son 2018]
- 2.68 s-1 for NADH (without NaCl, pH 8.0, 30°C); Scheffersomyces stipitis [Son 2018]
- 20 s-1 for 5-fluoro-5-deoxy-D-xylofuranose (pH 7, 25°C); [Candida] intermedia [Nidetzky 1999]
- 20.7 s-1 for D-fucose (pH 7.0, 25°C, NADPH-dependent monospecific xylose reductase, cofactor: NADPH); [Candida] intermedia [Nidetzky 2003]
- 20.7 s-1 for pentanal (pH 7.0, 25°C, NADPH-dependent monospecific xylose reductase, cofactor: NADPH); [Candida] intermedia [Nidetzky 2003]
- 21 s-1 for 5,6-dideoxy-5-fluoro-D-glucofuranose (pH 7, 25°C); [Candida] intermedia [Nidetzky 1999]
- 21.2 s-1 for Butanal (pH 7.0, 25°C, NADPH-dependent monospecific xylose reductase, cofactor: NADPH); [Candida] intermedia [Nidetzky 2003]
- 21.3 s-1 for D-xylose (pH 7.0, 30°C); Rhizomucor pusillus [Komeda 2015]
- 22 s-1 for 5,6-dideoxy-5,6-difluoro-D-glucofuranose (pH 7, 25°C); [Candida] intermedia [Nidetzky 1999]
- 22 s-1 for oenanthaldehyde (pH 7, 25°C); [Candida] intermedia [Nidetzky 1999]
- 227 s-1 for D-xylose (pH 5.0, 30°C, recombinant engineered Pir-XR enzyme); Saccharomyces cerevisiae [Hossain 2019]
- 23.5 s-1 for D-xylose (pH 7.0, 25°C, NADPH-dependent monospecific xylose reductase, cofactor: NADPH); [Candida] intermedia [Nidetzky 2003]
- 24.3 s-1 for D-erythrose (pH 7.0, 25°C, NADPH-dependent monospecific xylose reductase, cofactor: NADPH); [Candida] intermedia [Nidetzky 2003]
- 24.3 s-1 for DL-glyceraldehyde (pH 7.0, 25°C, NADPH-dependent monospecific xylose reductase, cofactor: NADPH); [Candida] intermedia [Nidetzky 2003]
- 24.5 s-1 for L-arabinose (pH 7.0, 25°C, NADPH-dependent monospecific xylose reductase, cofactor: NADPH); [Candida] intermedia [Nidetzky 2003]
- 27 s-1 for 5,6-dideoxy-D-xylo-hexofuranose (pH 7, 25°C); [Candida] intermedia [Nidetzky 1999]
- 3.02 s-1 for D-xylose (with NADH, with 150 mM NaCl, pH 8.0, 30°C); Scheffersomyces stipitis [Son 2018]
- 3190 s-1 for D-glucose (pH 5.0, 30°C, recombinant engineered XR-GPI enzyme); Saccharomyces cerevisiae [Hossain 2019]
- 34 s-1 for 5,6-dideoxy-6-fluoro-D-xylo-hexofuranose (pH 7, 25°C); [Candida] intermedia [Nidetzky 1999]
- 343 s-1 for D-xylose (pH 5.0, 30°C, recombinant engineered XR-GPI enzyme); Saccharomyces cerevisiae [Hossain 2019]
- 350 s-1 for D-galactose (pH 5.0, 30°C, recombinant engineered Pir-XR enzyme); Saccharomyces cerevisiae [Hossain 2019]
- 360 s-1 for D-galactose (pH 5.0, 30°C, recombinant wild-type enzyme); Saccharomyces cerevisiae [Hossain 2019]
- 4.34 s-1 for D-xylose (with NADH, without NaCl, pH 8.0, 30°C); Scheffersomyces stipitis [Son 2018]
- 410 s-1 for D-galactose (pH 5.0, 30°C, recombinant engineered XR-GPI enzyme); Saccharomyces cerevisiae [Hossain 2019]
- 420 s-1 for D-fructose (pH 5.0, 30°C, recombinant engineered Pir-XR enzyme); Saccharomyces cerevisiae [Hossain 2019]
- 4638 s-1 for D-xylose (pH 6.3, 25°C); Neurospora crassa [Rawat 1996]
- 466 s-1 for D-fructose (pH 5.0, 30°C, recombinant wild-type enzyme); Saccharomyces cerevisiae [Hossain 2019]
- 5.9 s-1 for D-galactose (pH 7, 25°C); Saitozyma flava [Nidetzky 1999]
- 530 s-1 for D-fructose (pH 5.0, 30°C, recombinant engineered XR-GPI enzyme); Saccharomyces cerevisiae [Hossain 2019]
- 6.3 s-1 for cyclohexanecarboxaldehyde (pH 7, 25°C); Saitozyma flava [Nidetzky 1999]
- 6.69 s-1 for D-xylose (with NADPH, with 150 mM NaCl, pH 8.0, 30°C); Scheffersomyces stipitis [Son 2018]
- 6.8 s-1 for 2-deoxy-D-glucose (pH 7.0, 25°C, NADPH-dependent monospecific xylose reductase, cofactor: NADPH); [Candida] intermedia [Nidetzky 2003]
- 6.9 s-1 for propionaldehyde (pH 7.0, 25°C, NADPH-dependent monospecific xylose reductase, cofactor: NADPH); [Candida] intermedia [Nidetzky 2003]
- 7.63 s-1 for NADPH (with 150 mM NaCl, pH 8.0, 30°C); Scheffersomyces stipitis [Son 2018]
- 7.65 s-1 for NADPH (without NaCl, pH 8.0, 30°C); Scheffersomyces stipitis [Son 2018]
- 790 s-1 for D-glucose (pH 5.0, 30°C, recombinant wild-type enzyme); Saccharomyces cerevisiae [Hossain 2019]
- 8.2 s-1 for D-glucose (pH 7.0, 25°C, NADPH-dependent monospecific xylose reductase, cofactor: NADPH); [Candida] intermedia [Nidetzky 2003]
- 8.37 s-1 for D-xylose (with NADPH, without NaCl, pH 8.0, 30°C); Scheffersomyces stipitis [Son 2018]
- 8.4 s-1 for 2-deoxy-D-galactose (pH 7.0, 25°C, NADPH-dependent monospecific xylose reductase, cofactor: NADPH); [Candida] intermedia [Nidetzky 2003]
- 8.8 s-1 for D-xylose (pH 7, 25°C); Saitozyma flava [Nidetzky 1999]
- 9.2 s-1 for oenanthaldehyde (pH 7, 25°C); Saitozyma flava [Nidetzky 1999]
- 9.4 s-1 for D-galactose (pH 7, 25°C); [Candida] intermedia [Nidetzky 1999]
- 9.65 s-1 for D-xylose (recombinant enzyme, pH 7.0, 25°C); Aspergillus niger [Terebieniec 2021]
- 900 s-1 for L-arabinose (pH 5.0, 30°C, recombinant engineered XR-GPI enzyme); Saccharomyces cerevisiae [Hossain 2019]

kcat/KM:
- 0.0013 mM-1 s-1 for xylitol (pH 7, 25°C); [Candida] intermedia [Nidetzky 2003]
- 0.03 mM-1 s-1 for D-galactose (pH 7, 25°C); [Candida] intermedia [Nidetzky 1999]
- 0.051 mM-1 s-1 for D-xylose (with NADH, with 150 mM NaCl, pH 8.0, 30°C); Scheffersomyces stipitis [Son 2018]
- 0.09 mM-1 s-1 for propionaldehyde (pH 7.0, 25°C, NADPH-dependent monospecific xylose reductase, cofactor: NADPH); [Candida] intermedia [Nidetzky 2003]
- 0.11 mM-1 s-1 for D-xylose (with NADH, without NaCl, pH 8.0, 30°C); Scheffersomyces stipitis [Son 2018]
- 0.116 mM-1 s-1 for D-galactose (pH 7, 25°C); Saitozyma flava [Nidetzky 1999]
- 0.17 mM-1 s-1 for D-xylose (with NADPH, with 150 mM NaCl, pH 8.0, 30°C); Scheffersomyces stipitis [Son 2018]
- 0.18 mM-1 s-1 for D-xylose (pH 7, 25°C); [Candida] intermedia [Nidetzky 1999, Mayr 2000]
- 0.2 mM-1 s-1 for 6-azido-5,6-dideoxy-D-xylo-hexofuranose (pH 7, 25°C); [Candida] intermedia [Nidetzky 1999]
- 0.259 mM-1 s-1 for D-xylose (with NADPH, without NaCl, pH 8.0, 30°C); Scheffersomyces stipitis [Son 2018]
- 0.3 mM-1 s-1 for DL-glyceraldehyde (pH 7.0, 25°C, cofactor: NADH, mutant enzyme N309A, kcat/Km value is corrected for the proportion of open-chain free aldehyde in aqueous solution of xylose); Yamadazyma tenuis [Kratzer 2006]
- 0.3 mM-1 s-1 for DL-glyceraldehyde (pH 7.0, 25°C, cofactor: NADH, mutant enzyme N309D, kcat/Km value is corrected for the proportion of open-chain free aldehyde in aqueous solution of xylose); Yamadazyma tenuis [Kratzer 2006]
- 0.33 mM-1 s-1 for D-xylose (pH 7, 25°C); Saitozyma flava [Nidetzky 1999]
- 0.36 mM-1 s-1 for D-xylose (pH 7, 25°C); [Candida] intermedia [Nidetzky 2003]
- 0.64 mM-1 s-1 for cyclohexanecarboxaldehyde (pH 7, 25°C); Saitozyma flava [Nidetzky 1999]
- 0.89 mM-1 s-1 for D-xylose (pH 7.0, 22°C, wild-type enzyme); Saccharomyces cerevisiae [Jeong 2001]
- 0.9 mM-1 s-1 for 6-azido-5,6-dideoxy-D-xylo-hexofuranose (pH 7, 25°C); Saitozyma flava [Nidetzky 1999]
- 0.93 mM-1 s-1 for Butanal (pH 7.0, 25°C, NADPH-dependent monospecific xylose reductase, cofactor: NADPH); [Candida] intermedia [Nidetzky 2003]
- 1.12 mM-1 s-1 for 5-azido-5-deoxy-D-xylofuranose (pH 7, 25°C); [Candida] intermedia [Nidetzky 1999]
- 1.58 mM-1 s-1 for L-arabinose (recombinant enzyme, pH 7.0, 25°C); Aspergillus niger [Terebieniec 2021]
- 117 mM-1 s-1 for 2-deoxy-D-glucose (pH 7.0, 25°C, NADPH-dependent monospecific xylose reductase, cofactor: NADPH); [Candida] intermedia [Nidetzky 2003]
- 12.27 mM-1 s-1 for 5,6-dideoxy-D-xylo-hexofuranose (pH 7, 25°C); [Candida] intermedia [Nidetzky 1999]
- 12.5 mM-1 s-1 for 5-fluoro-5-deoxy-D-xylofuranose (pH 7, 25°C); [Candida] intermedia [Nidetzky 1999]
- 12.65 mM-1 s-1 for D-xylose (recombinant enzyme, pH 6.5, 50°C); Thermomyces lanuginosus [Zhang 2019]
- 1230 mM-1 s-1 for L-arabinose (pH 7.0, 25°C, NADPH-dependent monospecific xylose reductase, cofactor: NADPH); [Candida] intermedia [Nidetzky 2003]
- 134 mM-1 s-1 for D-ribose (pH 7.0, 25°C, NADPH-dependent monospecific xylose reductase, cofactor: NADPH); [Candida] intermedia [Nidetzky 2003]
- 1370 mM-1 s-1 for D-glucose (pH 7.0, 25°C, NADPH-dependent monospecific xylose reductase, cofactor: NADPH); [Candida] intermedia [Nidetzky 2003]
- 138 mM-1 s-1 for L-threose (recombinant His-tagged enzyme, pH 7.0, 45°C); Debaryomyces nepalensis [Paidimuddala 2018]
- 14 mM-1 s-1 for 5,6-dideoxy-6-fluoro-D-xylo-hexofuranose (pH 7, 25°C); Saitozyma flava [Nidetzky 1999]
- 14 mM-1 s-1 for D-xylose (pH 7.0, 25°C, cofactor: NADH, mutant enzyme D50A, kcat/Km value is corrected for the 0.02% of open-chain free aldehyde in aqueous solution of xylose); Yamadazyma tenuis [Kratzer 2006]
- 14.62 mM-1 s-1 for 6-azido-5,6-dideoxy-5-fluoro-D-glucofuranose (pH 7, 25°C); [Candida] intermedia [Nidetzky 1999]
- 14.67 mM-1 s-1 for 5,6-dideoxy-5,6-difluoro-D-glucofuranose (pH 7, 25°C); [Candida] intermedia [Nidetzky 1999]
- 143.3 mM-1 s-1 for NADH (without NaCl, pH 8.0, 30°C); Scheffersomyces stipitis [Son 2018]
- 1470 mM-1 s-1 for D-xylose (pH 7.0, 25°C, NADPH-dependent monospecific xylose reductase, cofactor: NADPH); [Candida] intermedia [Nidetzky 2003]
- 15.33 mM-1 s-1 for oenanthaldehyde (pH 7, 25°C); Saitozyma flava [Nidetzky 1999]
- 15.6 mM-1 s-1 for 5-fluoro-5-deoxy-D-xylofuranose (pH 7, 25°C); Saitozyma flava [Nidetzky 1999]
- 157 mM-1 s-1 for L-Lyxose (pH 7.0, 25°C, NADPH-dependent monospecific xylose reductase, cofactor: NADPH); [Candida] intermedia [Nidetzky 2003]
- 16.67 mM-1 s-1 for 5,6-dideoxy-D-xylo-hexofuranose (pH 7, 25°C); Saitozyma flava [Nidetzky 1999]
- 17 mM-1 s-1 for 2-deoxy-D-galactose (pH 7.0, 25°C, cofactor: NADH, mutant enzyme N309A, kcat/Km value is corrected for the proportion of open-chain free aldehyde in aqueous solution of xylose); Yamadazyma tenuis [Kratzer 2006]
- 17.57 mM-1 s-1 for NADH (with 150 mM NaCl, pH 8.0, 30°C); Scheffersomyces stipitis [Son 2018]
- 17.86 mM-1 s-1 for 5-deoxy-D-xylofuranose (pH 7, 25°C); Saitozyma flava [Nidetzky 1999]
- 18.1 mM-1 s-1 for 5-deoxy-D-xylofuranose (pH 7, 25°C); [Candida] intermedia [Nidetzky 1999]
- 188 mM-1 s-1 for D-glucose (pH 7.0, 25°C, cofactor: NADH, mutant enzyme D50A, kcat/Km value is corrected for the proportion of open-chain free aldehyde in aqueous solution of xylose); Yamadazyma tenuis [Kratzer 2006]
- 19 mM-1 s-1 for D-xylose (pH 7.0, 25°C, cofactor: NADH, mutant enzyme N309A, kcat/Km value is corrected for the 0.02% of open-chain free aldehyde in aqueous solution of xylose); Yamadazyma tenuis [Kratzer 2006]
- 2.8 mM-1 s-1 for 5-azido-5-deoxy-D-xylofuranose (pH 7, 25°C); Saitozyma flava [Nidetzky 1999]
- 2.92 mM-1 s-1 for D-xylose (recombinant enzyme, pH 7.0, 25°C); Aspergillus niger [Terebieniec 2021]
- 2070 mM-1 s-1 for D-fucose (pH 7.0, 25°C, NADPH-dependent monospecific xylose reductase, cofactor: NADPH); [Candida] intermedia [Nidetzky 2003]
- 21.3 mM-1 s-1 for DL-glyceraldehyde (pH 7.0, 25°C, NADPH-dependent monospecific xylose reductase, cofactor: NADPH); [Candida] intermedia [Nidetzky 2003]
- 23.33 mM-1 s-1 for 6-azido-5,6-dideoxy-5-fluoro-D-glucofuranose (pH 7, 25°C); Saitozyma flava [Nidetzky 1999]
- 240 mM-1 s-1 for NADPH (pH 7, 25°C); [Candida] intermedia [Mayr 2000]
- 249 mM-1 s-1 for D-galactose (pH 7.0, 25°C, NADPH-dependent monospecific xylose reductase, cofactor: NADPH); [Candida] intermedia [Nidetzky 2003]
- 25 mM-1 s-1 for D-xylose (pH 7.0, 25°C, cofactor: NADH, mutant enzyme W23F, kcat/Km value is corrected for the 0.02% of open-chain free aldehyde in aqueous solution of xylose); Yamadazyma tenuis [Kratzer 2006]
- 265 mM-1 s-1 for D-galactose (pH 7.0, 25°C, cofactor: NADH, wild-type enzyme, kcat/Km value is corrected for the proportion of open-chain free aldehyde in aqueous solution of xylose); Yamadazyma tenuis [Kratzer 2006]
- 275.5 mM-1 s-1 for NADPH (with 150 mM NaCl, pH 8.0, 30°C); Scheffersomyces stipitis [Son 2018]
- 3.27 mM-1 s-1 for 5,6-dideoxy-6-fluoro-D-xylo-hexofuranose (pH 7, 25°C); [Candida] intermedia [Nidetzky 1999]
- 3.7 mM-1 s-1 for 2-deoxy-D-galactose (pH 7.0, 25°C, cofactor: NADH, mutant enzyme N309D, kcat/Km value is corrected for the proportion of open-chain free aldehyde in aqueous solution of xylose); Yamadazyma tenuis [Kratzer 2006]
- 30 mM-1 s-1 for D-erythrose (recombinant His-tagged enzyme, pH 7.0, 45°C); Debaryomyces nepalensis [Paidimuddala 2018]
- 35 mM-1 s-1 for 5,6-dideoxy-5-fluoro-D-glucofuranose (pH 7, 25°C); Saitozyma flava [Nidetzky 1999]
- 36.8 mM-1 s-1 for 2-deoxy-D-ribose (pH 7.0, 25°C, NADPH-dependent monospecific xylose reductase, cofactor: NADPH); [Candida] intermedia [Nidetzky 2003]
- 38 mM-1 s-1 for 2-deoxy-D-galactose (pH 7.0, 25°C, NADPH-dependent monospecific xylose reductase, cofactor: NADPH); [Candida] intermedia [Nidetzky 2003]
- 4.32 mM-1 s-1 for 5,6-dideoxy-5,6-difluoro-D-glucofuranose (pH 7, 25°C); Saitozyma flava [Nidetzky 1999]
- 40.94 mM-1 s-1 for cyclohexanecarboxaldehyde (pH 7, 25°C); [Candida] intermedia [Nidetzky 1999]
- 400 mM-1 s-1 for NADPH (pH 7, 25°C); [Candida] intermedia [Nidetzky 1999]
- 5.31 mM-1 s-1 for pentanal (pH 7.0, 25°C, NADPH-dependent monospecific xylose reductase, cofactor: NADPH); [Candida] intermedia [Nidetzky 2003]

References:
[Mayerhoff 2006] Mayerhoff, Z.D.; Roberto, I.C.; Franco, T.T. Response surface methodology as an approach to determine the optimal activities of xylose reductase and xylitol dehydrogenase enzymes from Candida mogii (2006), Appl. Microbiol. Biotechnol., 70, 761-767.
[de Groot 2005] de Groot, M.J.; Prathumpai, W.; Visser, J.; Ruijter, G.J. Metabolic control analysis of Aspergillus niger L-arabinose catabolism (2005), Biotechnol. Prog., 21, 1610-1616.
[Kratzer 2006] Kratzer, R.; Leitgeb, S.; Wilson, D.K.; Nidetzky, B. Probing the substrate binding site of Candida tenuis xylose reductase (AKR2B5) with site-directed mutagenesis (2006), Biochem. J., 393, 51-58.
[Rawat 1996] Rawat, U.B.; Rao, M.B. Purification, kinetic characterization and involvement of tryptophan residue at the NADPH binding site of xylose reductase from Neurospora crassa (1996), Biochim. Biophys. Acta, 1293, 222-230.
[Wang 2007] Wang, X.; Fang, B.; Luo, J.; Li, W.; Zhang, L. Heterologous expression, purification, and characterization of xylose reductase from Candida shehatae (2007), Biotechnol. Lett., 29, 1409-1412.
[Yokoyama 1995] Yokoyama, S.-I.; Suzuki, T.; Kawai, K.; Horitsu, H.; Takamizawa, K. Purification, characterization and structure analysis of NADPH-dependent D-xylose reductases from Candida tropicalis (1995), J. Ferment. Bioeng., 79, 217-223.
[Jeong 2001] Jeong, E.Y.; Sopher, C.; Kim, I.S.; Lee, H. Mutational study of the role of tyrosine-49 in the Saccharomyces cerevisiae xylose reductase (2001), Yeast, 18, 1081-1089.
[Agrawal 2011] Agrawal, M.; Chen, R.R. Discovery and characterization of a xylose reductase from Zymomonas mobilis ZM4 (2011), Biotechnol. Lett., 33, 2127-2133.
[Rafiqul 2015a] Rafiqul, I.S.; Sakinah, A.M. Biochemical properties of xylose reductase prepared from adapted strain of Candida tropicalis (2015), Appl. Biochem. Biotechnol., 175, 387-399.
[Paidimuddala 2017] Paidimuddala, B.; Rathod, A.; Gummadi, S. Inhibition of Debaryomyces nepalensis xylose reductase by lignocellulose derived by-products (2017), Biochem. Eng. J., 121, 73-82.
[Rafiqul 2015b] Rafiqul, I.S.; Sakinah, A.M.; Zularisam, A.W. Inhibition by toxic compounds in the hemicellulosic hydrolysates on the activity of xylose reductase from Candida tropicalis (2015), Biotechnol. Lett., 37, 191-196.
[Komeda 2015] Komeda, H.; Yamasaki-Yashiki, S.; Hoshino, K.; Asano, Y. Identification and characterization of D-xylose reductase involved in pentose catabolism of the zygomycetous fungus Rhizomucor pusillus (2015), J. Biosci. Bioeng., 119, 57-64.
[Zhang 2019] Zhang, M.; Puri, A.K.; Wang, Z.; Singh, S.; Permaul, K. A unique xylose reductase from Thermomyces lanuginosus effect of lignocellulosic substrates and inhibitors and applicability in lignocellulosic bioconversion (2019), Biores. Technol., 281, 374-381 .
[Fan 2020] Fan, E.S.; Lu, K.W.; Wen, R.C.; Shen, C.R. Photosynthetic reduction of xylose to xylitol using cyanobacteria (2020), Biotechnol. J., 15, e1900354 .
[Terebieniec 2021] Terebieniec, A.; Chroumpi, T.; Dilokpimol, A.; Aguilar-Pontes, M.V.; Maekelae, M.R.; de Vries, R.P. Characterization of D-xylose reductase, XyrB, from Aspergillus niger (2021), Biotechnol. Rep., 30, e00610 .
[Hossain 2019] Hossain, A.S.; Teparic, R.; Mrsa, V. Comparison of two models of surface display of xylose reductase in the Saccharomyces cerevisiae cell wall (2019), Enzyme Microb. Technol., 123, 8-14 .
[Malla 2020] Malla, S.; Gummadi, S.N. Counteraction of osmolytes on pH-induced unfolding of xylose reductase from Debaryomyces nepalensis NCYC 3413 (2020), Eur. Biophys. J., 49, 267-277 .
[Paidimuddala 2018] Paidimuddala, B.; Mohapatra, S.B.; Gummadi, S.N.; Manoj, N. Crystal structure of yeast xylose reductase in complex with a novel NADP-DTT adduct provides insights into substrate recognition and catalysis (2018), FEBS J., 285, 4445-4464 .
[Son 2018] Son, H.F.; Lee, S.M.; Kim, K.J. Structural insight into D-xylose utilization by xylose reductase from Scheffersomyces stipitis (2018), Sci. Rep., 8, 17442 .
[Sene 2001] Sene, L.; Felipe, M.; Silva, S.; Vitolo, M. Preliminary kinetic characterization of xylose reductase and xylitol dehydrogenase extracted from Candida guilliermondii FTI 20037 cultivated in sugarcane bagasse hydrolysate for xylitol production (2001), Appl. Biochem. Biotechnol., 91-93, 671-680 .
[Nidetzky 1999] Nidetzky, B.; Mayr, P.; Hadwiger, P.; Stuetz, A. Binding energy and specificity in the catalytic mechanism of yeast aldose reductases (1999), Biochem. J., 344, 101-107 .
[Nidetzky 2003] Nidetzky, B.; Brueggler, K.; Kratzer, R.; Mayr, P. Multiple forms of xylose reductase in Candida intermedia comparison of their functional properties using quantitative structure-activity relationships, steady-state kinetic analysis, and pH studies (2003), J. Agric. Food Chem., 51, 7930-7935 .
[Mayr 2000] Mayr, P.; Brueggler, K.; Kulbe, K.D.; Nidetzky, B. D-Xylose metabolism by Candida intermedia isolation and characterisation of two forms of aldose reductase with different coenzyme specificities (2000), J. Chromatogr. B Biomed. Sci. Appl., 737, 195-202 .